Lipid metabolism in Rhizobium meliloti (strain 1021) (Ensifer meliloti) (Sinorhizobium meliloti)

Class: Lipid metabolism

Member: Lyso-ornithine lipid O-acyltransferase, gene olsA (R00404), UniProt Q7APG1, EC 2.3.1.270
  a lyso-ornithine lipid + a fatty acyl-[ACP] => an N(2)-[(3R)-3-(acyloxy)acyl]-L-ornithine lipid + holo-[ACP] [RHEA:55760] PMID:12139618
  Location: Membrane; Single-pass membrane protein
  Function: Catalyzes the second step in the formation of ornithine lipids, which are phosphorus-free membrane lipids. Uses acyl-acyl carrier protein (acyl-AcpP) as an acyl donor and converts lyso-ornithine lipid (LOL) into ornithine lipid (OL).
  Evidence for the pathway: experimental (PMID:12139618)
Member: L-ornithine N(alpha)-acyltransferase, gene olsB (R00393), UniProt Q92SJ1, EC 2.3.2.30
  a (3R)-hydroxyacyl-[ACP] + L-ornithine => a lyso-ornithine lipid + holo-[ACP] + H(+) [RHEA:20633] PMID:15341653
  Evidence for the pathway: experimental (PMID:15341653)
